MNXR171508: reaction in the MetaNetX namespace

Reaction: 5-amino-1-(5-phospho-beta-D-ribosyl)imidazole-4-carboxamide (MNXM1103365) [side 1] + (6S)-5-methyl-5,6,7,8-tetrahydrofolate (MNXM1363963) [side 2] = 5-amino-1-(5-phospho-beta-D-ribosyl)imidazole-4-carboxamide (MNXM1103365) [side 2] + (6S)-5-methyl-5,6,7,8-tetrahydrofolate (MNXM1363963) [side 1]
Mass and charge balanced. Transport between compartments.

The same reaction in each source database:
- Rhea 60460: 5-amino-1-(5-phospho-beta-D-ribosyl)imidazole-4-carboxamide(in) + (6S)-5-methyl-5,6,7,8-tetrahydrofolate(out) = 5-amino-1-(5-phospho-beta-D-ribosyl)imidazole-4-carboxamide(out) + (6S)-5-methyl-5,6,7,8-tetrahydrofolate(in)
